Organism: Homo sapiens

Regulation collected from pathway and interaction resources:
- B2M (Beta-2-microglobulin) acts on [this gene product] [Cellinker, HINT; PMID 9209486, 29531339]
- Signalling regulators without a cited paper, each activates [this gene product]: CSF2 [Wang]

Intercellular roles and location: cell surface, ecm, extracellular, intracellular, plasma membrane, plasma membrane transmembrane, receptor, transmembrane, transmembrane predicted

Target: CD1C
Identifier: P29017
Protein name: T-cell surface glycoprotein CD1c